Reaction: 2 an oxidized adrenodoxin (MNXM1195) + 26-hydroxycholesterol (MNXM1363871) + H2O (WATER) = 2 H(+) (MNXM1) + cholesterol (MNXM726122) + O2 (MNXM735438) + 2 a reduced  adrenodoxin (MNXM804)
Mass and charge balanced.
Compounds:
- an oxidized adrenodoxin (MNXM1195; metacycM:Oxidized-adrenal-ferredoxins), Fe2S2*8, charge 2, SMILES [*][*][Fe+3]1([*][*])[S-2][Fe+3]([*][*])([*][*])[S-2]1
- 26-hydroxycholesterol (MNXM1363871; chebi:17703), C27H46O2, charge 0, SMILES CC(CO)CCC[C@@H](C)[C@H]1CC[C@H]2[C@@H]3CC=C4C[C@@H](O)CC[C@]4(C)[C@H]3CC[C@]12C
- H2O (WATER; mnx:WATER), H2O, charge 0, SMILES [H]O[H]
- H(+) (MNXM1; mnx:PROTON), H, charge 1, SMILES [H+]
- cholesterol (MNXM726122; chebi:16113), C27H46O, charge 0, SMILES CC(C)CCC[C@@H](C)[C@H]1CC[C@H]2[C@@H]3CC=C4C[C@@H](O)CC[C@]4(C)[C@H]3CC[C@]12C
- O2 (MNXM735438; chebi:15379), O2, charge 0, SMILES O=O
- a reduced  adrenodoxin (MNXM804; metacycM:Reduced-adrenal-ferredoxins), Fe2S2*8, charge 1, SMILES [*][*][Fe+2]1([*][*])[S-2][Fe+3]([*][*])([*][*])[S-2]1

The same reaction in each source database:
- KEGG: Cholesterol + Oxygen + 2 H+ + 2 Reduced adrenal ferredoxin <=> Cholest-5-ene-3beta,26-diol + H2O + 2 Oxidized adrenal ferredoxin

Names: cholesterol 26-hydroxylase; cholestanetriol 26-monooxygenase
EC numbers: 1.14.15.15 (cholestanetriol 26-monooxygenase)
Source identifiers: KEGG R08505
MetaNetX MNXR112048
